3-hydroxydecanoyl-[acyl-carrier-protein] dehydratase (fabA, PA1610); also called Beta-hydroxydecanoyl thioester dehydrase

Organism: Pseudomonas aeruginosa PAO1
Location: Cytoplasm
General function: Involved in catalytic activity
Specific function: Necessary for the introduction of cis unsaturation into fatty acids. Catalyzed the dehydration of (3R)-3-hydroxydecanoyl- ACP to E-(2)-decenoyl-ACP and then its isomerization to Z-(3)- decenoyl-ACP

Reactions:
(3R)-3-Hydroxydecanoyl-[acyl-carrier protein] <=> trans-Dec-2-enoyl-[acp] + Water
(3R)-3-Hydroxyacyl-[acyl-carrier protein] <=> trans-2,3-Dehydroacyl-[acyl-carrier protein] + Water
(3R)-3-hydroxyacyl-[acyl-carrier protein] => Water + trans-2-enoyl-[acyl-carrier protein]
an (R)-3-hydroxydecanoyl-[acp]? => Water + a trans-?2-decenoyl-[acp]?
a trans-?2-decenoyl-[acp]? => cis-?3-decenoyl-ACP
(R)-3-hydroxy-cis-dodec-5-enoyl-[acyl-carrier protein] => Water + trans-3-cis-5-dodecenoyl-[acyl-carrier protein]
(R)-3-hydroxy-cis-palm-9-eoyl-[acyl-carrier protein] => Water + trans-3-cis-9-palmitoleoyl-[acyl-carrier protein]
(R)-3-Hydroxydodecanoyl-[acyl-carrier protein] => Water + trans-Dodec-2-enoyl-[acyl-carrier protein]
(3R)-3-Hydroxyacyl-[acyl-carrier protein] => But-2-enoyl-[acyl-carrier protein] + Water
(R)-3-hydroxy-cis-myristol-7-eoyl-[acyl-carrier protein] => Water + trans-3-cis-7-myristoleoyl-[acyl-carrier protein]
(R)-3-hydroxy-cis-vacc-11-enoyl-[acyl-carrier protein] => Water + trans-3-cis-11-vacceoyl-[acyl-carrier protein]
(R)-3-Hydroxydecanoyl-[acyl-carrier protein] => Water + trans-Dec-2-enoyl-[acyl-carrier protein]
(R)-3-Hydroxyhexanoyl-[acyl-carrier protein] => Water + trans-Hex-2-enoyl-[acyl-carrier protein]
(R)-3-Hydroxyoctadecanoyl-[acyl-carrier protein] => Water + trans-octadec-2-enoyl-[acyl-carrier protein]
(R)-3-Hydroxyoctanoyl-[acyl-carrier protein] => Water + trans-Oct-2-enoyl-[acyl-carrier protein]
(R)-3-Hydroxytetradecanoyl-[acyl-carrier protein] => Water + trans-Tetradec-2-enoyl-[acyl-carrier protein]
R-3-hydroxypalmitoyl-[acyl-carrier protein] => Water + trans-Hexadec-2-enoyl-[acyl-carrier protein]
(3R)-3-hydroxydecanoyl-[acyl-carrier-protein] => trans-dec-2-enoyl-[acyl-carrier-protein] + Water
(3R)-3-hydroxydecanoyl-[acyl-carrier-protein] => cis-dec-3-enoyl-[acyl-carrier-protein] + Water
a (3R)-3-hydroxyacyl-[acyl-carrier protein] => a trans-2-enoyl-[acyl-carrier protein] + H2O
a (3R)-3-hydroxydecanoyl-[acp] => a (2E)-dec-2-enoyl-[acp] + H2O
trans-Dec-2-enoyl-[acyl-carrier protein] <=> cis-dec-3-enoyl-[acyl-carrier protein] (n-C10:1)

Metabolites:
Water

Gene Ontology:
Component: cell part; cytoplasm; intracellular part
Function: 3-hydroxyacyl-[acyl-carrier-protein] dehydratase activity; 3-hydroxydecanoyl-[acyl-carrier-protein] dehydratase activity; carbon-oxygen lyase activity; catalytic activity; hydro-lyase activity; lyase activity
Process: biosynthetic process; carboxylic acid metabolic process; cellular metabolic process; fatty acid biosynthetic process; fatty acid metabolic process; metabolic process; monocarboxylic acid metabolic process; organic acid metabolic process; oxoacid metabolic process